Brefeldin A-inhibited guanine nucleotide-exchange protein 2 (gene ARFGEF2, UniProt Q9Y6D5, HMDBP08318, locus 20q13.13); also called Brefeldin A-inhibited GEP 2

Organism: Homo sapiens
General function: Involved in binding
Specific function: Promotes guanine-nucleotide exchange on ARF1, ARF5 and ARF6. Promotes the activation of ARF1/ARF5/ARF6 through replacement of GDP with GTP
Domains: DUF1981 (PF09324), Sec7 (PF01369)

Associated metabolites
Guanosine triphosphate

Gene Ontology
Component: cell part; intracellular
Function: small gtpase regulator activity; gtpase regulator activity; nucleoside-triphosphatase regulator activity; enzyme regulator activity; arf guanyl-nucleotide exchange factor activity; binding
Process: regulation of ras protein signal transduction; regulation of arf protein signal transduction; regulation of small gtpase mediated signal transduction; regulation of signal transduction; regulation of cell communication; regulation of cellular process; regulation of biological process; biological regulation

References
PMID 18669648, PMID 19690332, PMID 18691976, PMID 19369195, PMID 15302935, PMID 17081983, PMID 19413330, PMID 17525332, PMID 11780052, PMID 16959974, PMID 19007248, PMID 10212200, PMID 14647276